Reaction: 2 oxidized [2Fe-2S]-[ferredoxin] + chlorophyllide a + H2O = 2 reduced [2Fe-2S]-[ferredoxin] + 7(1)-hydroxychlorophyllide a
Not balanced or not checked.

The same reaction in each source database:
- Rhea: chlorophyllide a + 2 oxidized [2Fe-2S]-[ferredoxin] + H2O = 7(1)-hydroxychlorophyllide a + 2 reduced [2Fe-2S]-[ferredoxin] + 2 H(+)

Names: 7-hydroxymethyl chlorophyll a reductase
EC numbers: 1.17.7.2 (7-hydroxymethyl chlorophyll a reductase)
Source identifiers: Rhea 31751
MetaNetX MNXR166731
